LAS1L: innate immunity interactions
Curated in InnateDB. Organism: Homo sapiens.

- RNF2 (RING1B) physically associates with LAS1L (physical association). anti bait coimmunoprecipitation, epithelial cell, prostate gland, PMID 24457600